Causal activity model. Organism: Homo sapiens.

1. protein serine/threonine kinase activity, enabled by CSNK2A1 [PMID 30898438]
   happens during: mitotic M phase [PMID 30898438]
   input: MDC1 [PMID 30898438]
   part of: DNA damage response [PMID 30898438]
   provides input for step 3 (MDC1 histone reader activity) [PMID 30898438]
2. histone H2AXS139 kinase activity, enabled by ATR [PMID 11673449]
   part of: DNA damage response [PMID 11673449]
   provides input for step 3 (MDC1 histone reader activity) [PMID 16377563]
3. histone reader activity, enabled by MDC1 [PMID 16377563]
   happens during: mitotic M phase [PMID 30898438]
   occurs in: site of double-strand break [PMID 16377563, PMID 30898438]
   part of: protein localization to site of double-strand break (part of DNA damage response) [PMID 30898438]
   directly positively regulates (+) step 4 (TOPBP1 chromatin-protein adaptor activity) [PMID 16377563]
4. chromatin-protein adaptor activity, enabled by TOPBP1 [PMID 37674080]
   happens during: mitotic M phase [PMID 37674080]
   occurs in: site of double-strand break [PMID 30898438, PMID 37674080]
   part of: protein localization to site of double-strand break [PMID 37674080]

Gene products: ATR, CSNK2A1, MDC1, TOPBP1

Model: Recruitment of TOPBP1 to DNA damage sites by MDC1 during mitosis (Human)